Organism: Pseudomonas aeruginosa PAO1
Location: Cytoplasmic
General function: ribosomal large subunit assembly, cellular response to cold
Specific function: nucleic acid binding, ATP binding, ATP-dependent helicase activity, ATP-dependent RNA helicase activity

Gene Ontology
Function: nucleic acid binding; ATP binding; ATP-dependent helicase activity; ATP-dependent RNA helicase activity
Process: ribosomal large subunit assembly; cellular response to cold

Protein: probable ATP-dependent RNA helicase (PA2840); also called deaD